MNXR165525: phosphatidylinositol-3-phosphatase

Reaction: a 1,2-diacyl-sn-glycero-3-phospho-(1D-myo-inositol-3-phosphate) (MNXM1364134) + H2O (WATER) = a 1,2-diacyl-sn-glycero-3-phospho-(1D-myo-inositol) (MNXM1364165) + phosphate (MNXM9)
Mass and charge balanced.
EC numbers: 3.1.3.64 (phosphatidylinositol-3-phosphatase)

The same reaction in each source database:
- Rhea 12316: a 1,2-diacyl-sn-glycero-3-phospho-(1D-myo-inositol-3-phosphate) + H2O = a 1,2-diacyl-sn-glycero-3-phospho-(1D-myo-inositol) + phosphate
